SPART-AS1 (Homo sapiens): relations recorded in Comparative Toxicogenomics Database

SPART-AS1 is affected by Didecyldimethylammonium [PMID 32763356]; sodium arsenite [PMID 25879800]; sulforaphane [PMID 26833863].